Organism: Homo sapiens

Complexes listed under this subunit:
1. [this subunit] x4 [PDB; PDB:7vox]

Subunit: FOXA1